Source: MetaCyc pathway diagram

Processes:
1. salicylate + H+ => phenol + CO2
   catalysed by: Sdc

This is the pathway salicylate degradation III

Identifier: PWY-6636
